Gpaa1, GPI anchor attachment protein 1 (Mus musculus)

Lipid-related gene in the LIPID MAPS Proteome Database (LMP000714). Gene ID 14731. UniProt Q9WTK3.

Synonyms: C80044; mGAA1
Alternate names: glycosylphosphatidylinositol anchor attachment 1 protein; GAA1 protein homolog
Map Location: 15 15 E
Function: Essential for GPI-anchoring of precursor proteins but not for GPI synthesis. Acts before or during formation of the carbonyl intermediate. {ECO:0000269 PubMed:10793132, ECO:0000269 PubMed:10898732}.
Pathway: Glycolipid biosynthesis; glycosylphosphatidylinositol- anchor biosynthesis.
Subcellular Location: Endoplasmic reticulum membrane {ECO:0000250}; Multi-pass membrane protein {ECO:0000250}.
Subunit: Forms a complex with PIGK/GPI8, PIGT, PIGU and PIGS. {ECO:0000269 PubMed:10793132}.
Tissue Specificity: Ubiquitously expressed in fetal and adult tissues. Expressed at higher levels in fetal tissues than adult tissues. In embryos abundant in the choroid plexus, skeletal muscle,. {ECO:0000269 PubMed:10898732}.
KEGG pathways: Glycosylphosphatidylinositol(GPI)-anchor biosynthesis; Metabolic pathways
Reactome pathways: Attachment of GPI anchor to uPAR
GO function: GPI anchor binding (IEA); GPI-anchor transamidase activity (TAS)
GO process: GPI anchor biosynthetic process (ISS)
GO component: GPI-anchor transamidase complex (IEA); integral component of plasma membrane (ISS)
Domains: Gaa1-like, GPI transamidase component; Glycosylphosphatidylinositol:protein transamidase complex, GAA1 component